vernolate biosynthesis III (MetaCyc pathway; reactions matched in BKMS-react)

1. linoleoyl-CoA + H2O = CoA + linoleate
   enzyme:  (EC 3.1.2); palmitoyl-CoA hydrolase (EC 3.1.2.2) [Homo sapiens ACOT11, ACOT13, ACOT1, ACOT2, ACOT4, ACOT8, ACOT9, BAAT, ACOT7, MBLAC2, PLA2G6, PPT1; Mus musculus Acot11, Acot13, Acot1, Acot2, Acot3, Acot5, Acot8, Acot9, Baat, Acot7, Mblac2, Pla2g6; Saccharomyces cerevisiae S288C TES1; Escherichia coli K-12 tesA; Arabidopsis thaliana ACH2]; acyl-CoA hydrolase (EC 3.1.2.20) [Saccharomyces cerevisiae S288C ATF1; Escherichia coli K-12 tesB, yigI; Arabidopsis thaliana CNTE1, ACH2]
   note: natural substrates
   ids: KEGG R08177; MetaCyc LINOLEOYL-RXN; SABIO-RK 6586; BRENDA BS360756
2. alpha-linolenate + O2 = (9S,10E,12Z,15Z)-9-hydroperoxy-10,12,15-octadecatrienoate
   enzyme: linoleate 13S-lipoxygenase (EC 1.13.11.12) [Homo sapiens ALOX15; Mus musculus Alox15; Arabidopsis thaliana LOX2, LOX3, LOX4, LOX6]; linoleate 9S-lipoxygenase (EC 1.13.11.58) [Mus musculus Alox8; Arabidopsis thaliana LOX1, LOX5]
   note: natural substrates
   ids: KEGG R07864; MetaCyc RXN-8497; BRENDA BS408370
3. 9(S)-HpOTre + linoleate = 9(S)-HOTrE + vernolate
   enzyme: plant seed peroxygenase (EC 1.11.2.3) [Arabidopsis thaliana PXG1, PXG2, PXG3, PXG4, PXG5, PXG7]
   note: natural substrates
   ids: MetaCyc RXN-16219
Gene names in square brackets are Swiss-Prot proteins with that EC number.